Candidate Homo sapiens genes, from OCR of the figure and alias matching: KDR, MMP9, TSPAN33

Caption: Illustrative Model of the Beneficial Role of HRE-MMP-9 in the Delayed Phase of tMCAOIllustrative model in the brain of NS/GFP (A), MMP-9 (B), SB (C), and SU (D) mice after ischemia. (A) Glial scar formed after tMCAO; few vessels and neurons were left in the peri-infarct area. (B) HRE-MMP-9 overexpression induced glial scar degradation; then, more EPCs migrated to the peri-infarct area. Both EPCs and MMP-9 contribute to angiogenesis via the VEGF/VEGFR2 signaling pathway in the injury site, and neovascularization promoted neurogenesis and synaptogenesis after ischemic injury. (C) SB-3CT inhibited glial scar degradation induced by MMP-9; few vessels and neurons were found in the peri-infarct area. (D) VEGFR2 inhibitor (SU5416) prevented neovascularization after glial scar degradation; few vessels and neurons were found in the peri-infarct area. NS, normal saline; GFP, Lenti-HRE-GFP; MMP-9, Lenti-HRE-MMP-9; SB, Lenti-HRE-MMP9 plus SB-3CT; SU, Lenti-HRE-MMP9 plus SU5416.
Paper: Hypoxia Response Element-Regulated MMP-9 Promotes Neurological Recovery via Glial Scar Degradation and Angiogenesis in Delayed Stroke. Hongxia Cai, et al. Mol Ther. 2017 Jun 7;25(6):1448-1459. PMC5474960, F8
Pathway figure: Illustrative Model of the Beneficial Role of HRE-MMP-9 in the Delayed Phase of tMCAOIllustrative model in the brain of NS/GFP (A), MMP-9 (B), SB (C), and SU (D) mice after ischemia
